CRL4-DCAF5 E3 ubiquitin ligase complex, CUL4A variant
Organism: Homo sapiens
Complex Portal accession: CPX-2782
Assembly: Heterotetramer

E3 ubiquitin ligase which catalyzes the transfer of ubiquitin from an E2 enzyme to a substrate bound to a substrate receptor DCAF5. The complex is active in the ubiquitination and degradation of lysine-methylated non-histone proteins. Regulates the self-renewal and pluripotency or multipotency of embryonic and many adult stem cells.

Properties: The cullin protein (CUL4A/B) acts as an assembly factor that provides a scaffold for assembly of a RING box-domain protein (RBX1), the adaptor protein (DDB1) and a substrate receptor known as a DCAFs (DDB1 and Cullin4-Associated Factor) recruited by DDB1 which in turn recognize specific substrate proteins for ubiquitination. DDB1 uses one of its three beta-propeller domains to anchor to the N-terminal region of CUL4 whilst the other two form an interwoven double-propeller U-shaped fold which provide a binding surface for DCAF proteins.

Gene Ontology: Cul4A-RING E3 ubiquitin ligase complex (GO:0031464); ubiquitin binding (GO:0043130); ubiquitin protein ligase activity (GO:0061630); regulation of stem cell population maintenance (GO:2000036)

Components:
- RBX1 (E3 ubiquitin-protein ligase RBX1, UniProt P62877), 1 copy
- CUL4A (Cullin-4A, UniProt Q13619), 1 copy
- DDB1 (DNA damage-binding protein 1, UniProt Q16531), 1 copy
- DCAF5 (DDB1- and CUL4-associated factor 5, UniProt Q96JK2), 1 copy

EC: 2.3.2.27
Reactome: R-HSA-976149
PDB structures: 3I89
Evidence: biological system reconstruction evidence based on inference from background scientific knowledge used in manual assertion (ECO:0005547)
References: PMID 30442713, PMID 29691401